1-Pyrenylsulfate
KEGG compound C18269

Properties
* Formula: C16H10O4S
* Exact mass: 298.0300
* Mol weight: 298.31

Reactions
* 1-Hydroxypyrene <=> 1-Pyrenylsulfate (R09181, EC 2.8.2.-)

Pathways
* Polycyclic aromatic hydrocarbon degradation (map00624)
* Microbial metabolism in diverse environments (map01120)

Cross-references
* PubChem: 103061451
* ChEBI: 81620
